HEXIM1: innate immunity interactions
Curated in InnateDB. Organism: Homo sapiens.

HEXIM1 physically associates with EPSTI1 promoter (physical association; EPSTI1 DNA). chromatin immunoprecipitation assay, epithelial cell, embryonic kidney cell line, PMID 24623795
HEXIM1 physically associates with PARP12 promoter (physical association). chromatin immunoprecipitation assay, epithelial cell, embryonic kidney cell line, PMID 24623795